# IGF2R-PLG-PLAU-PLAUR-LTGFbeta1 complex

Organism: Homo sapiens
Source: CORUM
Cell line: human monocytes (PBMC); U937 cells
Purification: coimmunoprecipitation
Reference: PMID 10092105

It is shown in this study that M6P/IGFII-R (IGF2R) and uPAR (PLAUR) are associated at the surface of human monocytes, and that this complex can simultaneously bind LTGF-beta1,Plg (Plaminogen) and uPA (PLAU). It was found that the controlledgeneration of Plm (Plasmin) from Plg in this complex mediatesrelease of active TGF-beta1 from LTGF-beta1. As the inactive pro-form LTGF-beta1 (= TGF-beta1 + LAP) is not given in UniProt, the biologically active TGF-beta1 (= TGF-beta1 without LAP) is used for annotation. M6P/IGFII-R binds via a distinct site Plasminogen (PLG) and enables uPA-mediated conversion of PLG to Plasmin (PLM). PLM generated from PLG in the IGF2R-PLG-LTGF-beta1 complex mediates the release of active TGF- beta1 when M6P/IGFII-R is associated with uPAR (PLAUR) and its ligand uPA (PLAU).

Subunits (5):
- PLAU (plasminogen activator, urokinase): Urokinase-type plasminogen activator
- IGF2R (insulin like growth factor 2 receptor): Cation-independent mannose-6-phosphate receptor
- PLAUR (plasminogen activator, urokinase receptor): Urokinase plasminogen activator surface receptor
- PLG (plasminogen): Plasminogen
- TGFB1 (transforming growth factor beta 1): Transforming growth factor beta-1 proprotein

Synonyms: IGF2R-PLG-uPA-uPAR-LTGFbeta1 complex
Functions: insulin-like growth factor receptor binding; urokinase plasminogen activator receptor activity; plasminogen activation
Disease: TGF-beta1 null mice exhibit a disastrous phenotype including multiorgan inflammatory syndrome, lack of Langerhans cells, progressive growth retardation and death by 4 weeks of age.
Drugs: We have not found any information about the effect of aminocaproic acid, tranexamic acid, aprotinin, reteplase, tenecteplase, urokinase, and alteplase on the IGF2R-PLG-PLAU-PLAUR-LTGFbeta1 complex.
